Emodin
Mus musculus, Comparative Toxicogenomics Database, MeSH D004642

Emodin results in increased expression of mRNA:
- Asp2, Casp9, Cdkn1c, Csnk2a1, Csnk2b, Cyld, Dync1h1, Fadd, Golga3, H1f9, Hk2, Igsf11, Mcl1, Ncoa2, Prm3, Smcp, Tsga13, Ube2i, Zfp37 (PMID 21319176)
- Arid3a, Casp1, Gcnt2, Il15, Laptm5, Mapk10, Nkx6-2, Tcfl5, Trp63, Trpv2 (PMID 15612046)
- Nr0b2 (PMID 30517764)
- Ptgs2 (PMID 37393915)

Emodin results in decreased expression of mRNA:
- Abcb11, Abcc2, Abcc3, Cyp27a1, Cyp7b1, Nr1h4 (PMID 30517764)
- Fabp5, Lef1, Ppp1r1c, Rag1, Snu13 (PMID 15612046)
- Gpx4, Hes1, Hmox1, Nfe2l2, Nqo1 (PMID 37393915)
- Arg2, Casp12, Cidec, Traf2 (PMID 21319176)
- Rarb (PMID 22609528)

Emodin results in decreased expression of protein:
- Gpx4, Hes1, Hmox1, Nqo1 (PMID 37393915)
- Abcb11, Nr1h4 (PMID 30517764)

Emodin results in decreased phosphorylation of protein:
- Akt1, Akt2, Akt3 (PMID 37393915)

Emodin results in increased expression of protein:
- Ptgs2, Trp53 (PMID 37393915)

Emodin results in decreased localization of protein:
- Rela (PMID 30517764)

Interactions in context:
- dorsomorphin inhibits the reaction [Emodin results in decreased expression of ABCB11 mRNA] (PMID 30517764)
- Emodin inhibits the reaction [1-Naphthylisothiocyanate results in decreased expression of ABCB11 mRNA] (PMID 30517764)
- Emodin inhibits the reaction [1-Naphthylisothiocyanate results in increased expression of ABCC4 mRNA] (PMID 30517764)
- Emodin inhibits the reaction [[Methionine deficiency co-treated with Choline deficiency] results in increased expression of ADGRE1 protein] (PMID 37023836)
- Emodin binds to and results in increased activity of AHR protein (PMID 14644660)
- Emodin inhibits the reaction [Tetrachlorodibenzodioxin results in increased activity of AHR protein] (PMID 17869316)
- Emodin inhibits the reaction [[Methionine deficiency co-treated with Choline deficiency] results in increased cleavage of CASP1 protein] (PMID 37023836)
- Emodin inhibits the reaction [Tobacco Smoke Pollution results in decreased activity of CAT protein] (PMID 26139382)
- Emodin inhibits the reaction [Ovalbumin results in increased expression of CHIA mRNA] (PMID 22484343)
- Emodin inhibits the reaction [Ovalbumin results in increased expression of CHIL4 mRNA] (PMID 22484343)
- Emodin inhibits the reaction [1-Naphthylisothiocyanate results in increased expression of GADD45A mRNA] (PMID 30517764)
- [Emodin co-treated with 1-aminobenzotriazole] results in increased expression of GPT protein (PMID 34492313)
- Emodin inhibits the reaction [[Methionine deficiency co-treated with Choline deficiency] results in increased expression of GPT protein] (PMID 37023836)
- Emodin inhibits the reaction [1-Naphthylisothiocyanate results in increased expression of GPX2 mRNA] (PMID 30517764)
- Emodin inhibits the reaction [Oxygen deficiency results in decreased expression of HIF1A mRNA] (PMID 21382473)
- Emodin inhibits the reaction [1-Naphthylisothiocyanate results in increased expression of HMOX1 mRNA] (PMID 30517764)
- Emodin promotes the reaction [Tobacco Smoke Pollution results in increased expression of HMOX1 mRNA] (PMID 26139382)
- Emodin promotes the reaction [Tobacco Smoke Pollution results in increased expression of HMOX1 protein] (PMID 26139382)
- Emodin inhibits the reaction [1-Naphthylisothiocyanate results in increased expression of IL10 mRNA] (PMID 30517764)
- Emodin inhibits the reaction [Ovalbumin results in increased secretion of IL13 protein] (PMID 22484343)
- Emodin inhibits the reaction [[Methionine deficiency co-treated with Choline deficiency] results in increased expression of IL18 protein] (PMID 37023836)
- Emodin inhibits the reaction [1-Naphthylisothiocyanate results in increased expression of IL1B mRNA] (PMID 30517764)
- Emodin inhibits the reaction [[Methionine deficiency co-treated with Choline deficiency] results in increased expression of IL1B mRNA] (PMID 37023836)
- Emodin inhibits the reaction [[Methionine deficiency co-treated with Choline deficiency] results in increased expression of IL1B protein] (PMID 37023836)
- Emodin inhibits the reaction [Tobacco Smoke Pollution results in increased secretion of IL1B protein] (PMID 26139382)
- Emodin inhibits the reaction [Ovalbumin results in increased secretion of IL4 protein] (PMID 22484343)
- Emodin inhibits the reaction [Ovalbumin results in increased secretion of IL5 protein] (PMID 22484343)
- Emodin inhibits the reaction [1-Naphthylisothiocyanate results in increased expression of IL6 mRNA] (PMID 30517764)
- Emodin inhibits the reaction [[Methionine deficiency co-treated with Choline deficiency] results in increased expression of IL6 protein] (PMID 37023836)
- Emodin inhibits the reaction [Tobacco Smoke Pollution results in increased secretion of IL6 protein] (PMID 26139382)
- Emodin inhibits the reaction [Ovalbumin results in increased expression of MUC5AC mRNA] (PMID 22484343)
- Emodin promotes the reaction [Tobacco Smoke Pollution results in increased expression of and results in increased activity of NFE2L2 protein] (PMID 26139382)
- Emodin promotes the reaction [Tobacco Smoke Pollution results in increased expression of NFE2L2 mRNA] (PMID 26139382)
- Emodin results in decreased expression of and results in decreased localization of NFE2L2 protein (PMID 37393915)
- Emodin inhibits the reaction [[Methionine deficiency co-treated with Choline deficiency] results in increased expression of NFKB1 mRNA] (PMID 37023836)
- Emodin inhibits the reaction [Ovalbumin results in increased phosphorylation of and results in increased degradation of NFKBIA protein] (PMID 22484343)
- Emodin inhibits the reaction [[Methionine deficiency co-treated with Choline deficiency] results in increased expression of NLRP3 mRNA] (PMID 37023836)
- Emodin results in decreased expression of and results in decreased cleavage of NOTCH1 protein (PMID 37393915)
- Emodin inhibits the reaction [[Methionine deficiency co-treated with Choline deficiency] results in increased expression of RELA protein] (PMID 37023836)
- Emodin inhibits the reaction [Ovalbumin affects the localization of RELA protein] (PMID 22484343)
- Emodin inhibits the reaction [1-Naphthylisothiocyanate results in decreased expression of SLC10A1 mRNA] (PMID 30517764)
- Emodin inhibits the reaction [1-Naphthylisothiocyanate results in decreased expression of SLCO1B2 mRNA] (PMID 30517764)
- Emodin inhibits the reaction [Oxygen deficiency results in decreased activity of SOD1 protein] (PMID 21382473)
- Emodin inhibits the reaction [Oxygen deficiency results in decreased expression of SOD1 mRNA] (PMID 21382473)
- Emodin inhibits the reaction [Oxygen deficiency results in decreased activity of SOD2 protein] (PMID 21382473)
- Emodin inhibits the reaction [Oxygen deficiency results in decreased expression of SOD2 mRNA] (PMID 21382473)
- Emodin inhibits the reaction [[Methionine deficiency co-treated with Choline deficiency] results in increased expression of TNF mRNA] (PMID 37023836)
- Emodin inhibits the reaction [[Methionine deficiency co-treated with Choline deficiency] results in increased expression of TNF protein] (PMID 37023836)
- Emodin inhibits the reaction [Tobacco Smoke Pollution results in increased secretion of TNF protein] (PMID 26139382)

Effects on cell and tissue processes:
- Emodin results in increased AMP-activated protein kinase activity, in Liver (PMID 30517764)
- Emodin results in decreased cell redox homeostasis, in Kidney (PMID 37393915)
- Emodin inhibits the reaction [[[Methionine deficiency co-treated with Choline deficiency] affects cholesterol metabolic process] which results in decreased abundance of Cholesterol, LDL], in Serum (PMID 37023836)
- Emodin inhibits the reaction [[Methionine deficiency co-treated with Choline deficiency] results in increased collagen fibril organization], in Liver (PMID 37023836)
- [[2,3,5,4'-tetrahydroxystilbene-2-O-beta-D-glucopyranoside co-treated with NADP] affects emodin metabolic process] which results in decreased hydroxylation of Emodin, in Microsomes, Liver (PMID 36332690)
- [Emodin co-treated with 1-aminobenzotriazole] affects glutathione metabolic process, in Liver (PMID 34492313)
- [[Emodin co-treated with 1-aminobenzotriazole] affects glutathione metabolic process] which results in decreased abundance of Glutathione, in Liver (PMID 34492313)
- [[Emodin co-treated with 1-aminobenzotriazole] affects glutathione metabolic process] which results in increased abundance of Glutathione Disulfide, in Liver (PMID 34492313)
- Emodin inhibits the reaction [Tobacco Smoke Pollution results in decreased glutathione peroxidase activity], in Lung (PMID 26139382)
- 1-aminobenzotriazole promotes the reaction [Emodin results in increased inflammatory response], in Liver (PMID 34492313)
- Emodin results in increased inflammatory response, in Liver (PMID 34492313)
- Emodin results in increased iron import into cell, in Kidney (PMID 37393915)
- Emodin inhibits the reaction [Tobacco Smoke Pollution results in increased leukocyte migration involved in inflammatory response], in Lung (PMID 26139382)
- Emodin inhibits the reaction [[Methionine deficiency co-treated with Choline deficiency] results in increased lipid droplet formation], in Liver (PMID 37023836)
- [Emodin co-treated with 1-aminobenzotriazole] results in decreased locomotory behavior (PMID 34492313)
- Emodin results in increased negative regulation of flagellated sperm motility, in Testis, Spermatozoa (PMID 21319176)
- Emodin results in increased positive regulation of apoptotic process, in Testis, Germ Cells (PMID 21319176)
- Emodin inhibits the reaction [1-Naphthylisothiocyanate results in increased positive regulation of cytokine production involved in inflammatory response], in Liver (PMID 30517764)
- Emodin results in increased positive regulation of ferroptosis, in Kidney (PMID 37393915)
- Emodin results in increased positive regulation of lipid catabolic process, in Kidney (PMID 37393915)
- Emodin inhibits the reaction [1-Naphthylisothiocyanate results in increased positive regulation of neutrophil extravasation], in Liver (PMID 30517764)
- Emodin results in decreased spermatogenesis, in Testis (PMID 21319176)
- Emodin inhibits the reaction [Tobacco Smoke Pollution results in decreased superoxide dismutase activity], in Lung (PMID 26139382)
- Emodin results in decreased superoxide dismutase activity, in Kidney (PMID 37393915)
